Relations of Homo sapiens OTOAP1 in Comparative Toxicogenomics Database, through Pathway Commons

OTOAP1 is affected by aristolochic acid A [PMID 33212167].